3,4-dihydroxybenzoate biosynthesis in Aspergillus clavatus (strain ATCC 1007 / CBS 513.65 / DSM 816 / NCTC 3887 / NRRL 1 / QM 1276 / 107)

Class: Aromatic compound metabolism

Sub-pathway: 3,4-dihydroxybenzoate from 3-dehydroquinate
Step 1 of 2: Catabolic 3-dehydroquinase, gene qutE, UniProt A1CPW7, EC 4.2.1.10
  3-dehydroquinate = 3-dehydroshikimate + H2O [RHEA:21096]
  Function: Is involved in the catabolism of quinate. Allows the utilization of quinate as carbon source via the beta-ketoadipate pathway.
  Evidence for the pathway: by sequence model
